Reaction catalysed:
- 7-[(3S)-3-amino-3-carboxypropyl]wyosine(37) in tRNA(Phe) + 2-oxoglutarate + O2 = 7-(2-hydroxy-3-amino-3-carboxypropyl)wyosine(37) in tRNA(Phe) + succinate + CO2
Rhea reactions: 7-[(3S)-3-amino-3-carboxypropyl]wyosine(37) in tRNA(Phe) + 2-oxoglutarate + O2 = 7-(2-hydroxy-3-amino-3-carboxypropyl)wyosine(37) in tRNA(Phe) + succinate + CO2 (RHEA:37899)
Cofactors recorded on its proteins: Fe(2+) (4)
Pathways recorded on its proteins:
- tRNA modification; wybutosine-tRNA(Phe) biosynthesis (4)

Swiss-Prot proteins (4 in 4 organisms):
- Danio rerio (Zebrafish) (Brachydanio rerio): tyw5 (Q08BV2)
- Gallus gallus (Chicken): TYW5 (E1C7T6)
- Homo sapiens (Human): TYW5 (A2RUC4)
- Mus musculus (Mouse): Tyw5 (A2RSX7)

This is EC 1.14.11.42, tRNA(Phe) (7-(3-amino-3-carboxypropyl)wyosine(37)-C(2))-hydroxylase.
Class: Oxidoreductases (EC 1.-.-.-) > Acting on paired donors, with incorporation or reduction of molecular oxygen. The oxygen incorporated need not be derived from O2 (EC 1.14.-.-) > With 2-oxoglutarate as one donor, and incorporation of one atom each of oxygen into both donors (EC 1.14.11.-)
Comments:
- The enzyme is not active with wybutosine.
